# queuine tRNA-ribosyltransferase catalytic subunit
KEGG ortholog K00777
Symbol: QTRT1
EC: 2.4.2.64

[Reactions catalysed]
- tRNA guanine + Queuine <=> tRNA queuine + Guanine (R03789)

[Functional classification]
- KEGG Orthology (KO) > Brite Hierarchies > Protein families: genetic information processing > Transfer RNA biogenesis
- Enzymes > 2. Transferases > 2.4  Glycosyltransferases > 2.4.2  Pentosyltransferases > 2.4.2.64  tRNA-guanosine34 queuine transglycosylase
- Transfer RNA biogenesis > Eukaryotic type > tRNA modification factors > Other tRNA modification factors

[Genes in model organisms]
- Homo sapiens (human): QTRT1
- Mus musculus (house mouse): Qtrt1
- Drosophila melanogaster (fruit fly): Tgt
- Caenorhabditis elegans (nematode): tgt-1
- Rattus norvegicus (rat): Qtrt1
- Danio rerio (zebrafish): qtrt1
- Schizosaccharomyces pombe (fission yeast): qtr1
- Oryza sativa japonica (Japanese rice): 4347331

[Cross-references]
- COG: COG0343
- GO: 0008479

[References]
- Deshpande KL and Katze JR. Characterization of cDNA encoding the human tRNA-guanine transglycosylase (TGT) catalytic subunit. Gene 265:205-12 (2001) doi:10.1016/s0378-1119(01)00368-7
